Pathway: menaquinone biosynthesis
Organism: Mycobacterium tuberculosis (strain ATCC 25618 / H37Rv)

Class: Quinol/quinone metabolism

Member: 1,4-dihydroxy-2-naphthoyl-CoA synthase, gene menB (Rv0548c), UniProt P9WNP5, EC 4.1.3.36
  2-succinylbenzoyl-CoA + H(+) = 1,4-dihydroxy-2-naphthoyl-CoA + H2O [RHEA:26562] PMID:12909628, PMID:20643650, PMID:21830810
  Function: Converts o-succinylbenzoyl-CoA (OSB-CoA) to 1,4-dihydroxy-2-naphthoyl-CoA (DHNA-CoA).
  Evidence for the pathway: by sequence model
Member: o-succinylbenzoate synthase, gene menC (Rv0553), UniProt P9WJP3, EC 4.2.1.113
  (1R,6R)-6-hydroxy-2-succinyl-cyclohexa-2,4-diene-1-carboxylate = 2-succinylbenzoate + H2O [RHEA:10196]
  Cofactors: a divalent metal cation
  Function: Converts 2-succinyl-6-hydroxy-2,4-cyclohexadiene-1-carboxylate (SHCHC) to 2-succinylbenzoate (OSB).
  Evidence for the pathway: by sequence model
Member: 2-succinyl-5-enolpyruvyl-6-hydroxy-3-cyclohexene-1-carboxylate synthase, gene menD (Rv0555), UniProt P9WK11, EC 2.2.1.9
  isochorismate + 2-oxoglutarate + H(+) = 5-enolpyruvoyl-6-hydroxy-2-succinyl-cyclohex-3-ene-1-carboxylate + CO2 [RHEA:25593]
  Cofactors: Mg(2+), Mn(2+), thiamine diphosphate
  Evidence for the pathway: by sequence model
Member: Probable 2-succinylbenzoate--CoA ligase, gene menE (Rv0542c), UniProt P9WQ39, EC 6.2.1.26
  2-succinylbenzoate + ATP + CoA = 2-succinylbenzoyl-CoA + AMP + diphosphate [RHEA:17009]
  Function: Converts 2-succinylbenzoate (OSB) to 2-succinylbenzoyl-CoA (OSB-CoA). May be involved in the biosynthesis of menaquinone (By similarity).
Member: Putative isochorismate synthase MenF, gene menF (Rv3215), UniProt P9WFW9, EC 5.4.4.2
  chorismate = isochorismate [RHEA:18985]
  Cofactors: Mg(2+)
  Evidence for the pathway: by similarity
Member: Menaquinone reductase, gene menJ (Rv0561c), UniProt P9WNY9, EC 1.3.99.38
  menaquinone-9 + AH2 = beta-dihydromenaquinone-9 + A [RHEA:51924] PMID:26436137
  Cofactors: FAD
  Function: Catalyzes the reduction of a single double bond in the isoprenoid tail of menaquinone (MK-9) in M.tuberculosis, likely the beta-isoprene unit, forming the predominant form of menaquinone found in mycobacteria, MK-9(II-H2). Is required for M.tuberculosis survival in host macrophages.
  Evidence for the pathway: experimental (PMID:26436137)

Sub-pathway: menaquinol from 1,4-dihydroxy-2-naphthoate
Step 1 of 2: 1,4-dihydroxy-2-naphthoate octaprenyltransferase, gene menA (Rv0534c), UniProt P9WIP3, EC 2.5.1.74
  an all-trans-polyprenyl diphosphate + 1,4-dihydroxy-2-naphthoate + H(+) = a 2-demethylmenaquinol + CO2 + diphosphate [RHEA:26478] PMID:30978223
  Cofactors: Mg(2+)
  Regulation: Activity is abolished by EDTA. Inhibited by Ro 48-8071, which is non-competitive with regard to DHNA and competitive with regard to the isoprenyldiphosphate substrate.
  Location: Cell membrane; Multi-pass membrane protein
  Evidence for the pathway: curator inference (PMID:30978223)
Step 2 of 2: Demethylmenaquinone methyltransferase, gene menG (Rv0558), UniProt P9WFR3, EC 2.1.1.163
  a 2-demethylmenaquinol + S-adenosyl-L-methionine = a menaquinol + S-adenosyl-L-homocysteine + H(+) [RHEA:42640]
  Function: Methyltransferase required for the conversion of demethylmenaquinol (DMKH2) to menaquinol (MKH2).
  Evidence for the pathway: by sequence model
